# DNAJC5
Organism: Homo sapiens
Identifier: Q9H3Z4
Protein name: DnaJ homolog subfamily C member 5

Regulation collected from pathway and interaction resources:
- PRKACA (cAMP-dependent protein kinase catalytic subunit alpha) acts on DNAJC5 [HPRD, HPRD-phos, PhosphoPoint, PhosphoSite, SIGNOR, iPTMnet, phosphoELM; PMID 17322306, 17924679, 18088087, 18452278, 18669648, 18707149, 18767875, 19651622, 19664995, 20058876, 20068231, 20166139, 20230923, 11604405, 14997482, 16083285, 17081983, 18951872, 24956274]
- PRKCG (Protein kinase C gamma type) acts on DNAJC5 [PhosphoSite; PMID 29167402]
- Signalling regulators without a cited paper, each acts on DNAJC5: AKT1 [iPTMnet]
- Signalling regulators without a cited paper, each inhibits DNAJC5: HTT [Wang]
- AR (Androgen receptor) regulates transcription of DNAJC5 [HTRIdb; PMID 20610535]
- Phosphorylation at Ser10 by PRKACA [HPRD, KEA, PhosphoSite, SIGNOR, phosphoELM; PMID 17322306, 17924679, 18088087, 18452278, 18669648, 18707149, 18767875, 19651622, 19664995, 20058876, 20068231, 20166139, 20230923, 11604405, 14997482, 16083285, 17081983, 18951872]; PRKCG [PhosphoSite]
- Phosphorylation at Ser34 by PRKCG [PhosphoSite]
- Binding partners, no direction known: CACNA1A [CA1, Cui2007, Wang; PMID 9593683]; ZDHHC17 [HINT, IntAct; PMID 29997244, 33961781]

Intercellular roles and location: intracellular, plasma membrane, transmembrane, transmembrane predicted